Possible Homo sapiens genes, matched automatically to the figure's text: DES, CERK, UGT8, GAL3ST1

Caption: Sphingolipid metabolic pathway. Ceramide is the central hub of sphingolipid biosynthesis. Ceramide can be formed through de novo synthesis, salvage pathway, or through the hydrolysis of complex sphingolipids (blue). In the de novo synthesis pathway, serine palmitoyl transferase (SPT) condenses L-serine + palmitoyl-CoA to generate 3-ketosphinganine (3-keto-dihydrosphingosine). The enzyme 3-ketosphinganine reductase (3-KDSR) then reduces 3-ketosphinganine to generate sphinganine (dihydrosphingosine), which is then converted to dihydroceramide by (dihydro)ceramide synthases 1–6 (CerS1–6). Dihydroceramide desaturase (DES) catalyzes the formation of ceramide by desaturating dihydroceramide. In the salvage pathway, sphingosine can be converted to ceramide by CerS1–6. Ceramide can also be metabolized by ceramidases (CDases) to generate sphingosine, which is phosphorylated by sphingosine kinases 1 and 2 (SPHK1 and SPHK2) to generate sphingosine-1-phosphate (S1P). In reverse, S1P phosphatases (SGPP) can dephosphorylate S1P to reproduce sphingosine. The irreversible actions of S1P lyase can metabolize S1P to yield ethanolamine 1-phosphate and C16 fatty aldehyde, the sphingolipid metabolic pathway exit point. Ceramide kinase (CERK) can phosphorylate ceramide to generate ceramide-1-phosphate, which can also be used to regenerate ceramide by phosphatidate phosphatase (PAP). In the hydrolysis of complex sphingolipids, sphingomyelin can be generated from ceramide by sphingomyelin synthase (SMS), which allows phosphorylcholine transfer to ceramide from phosphatidylcholine (PC) and releasing diacylglycerol (DAG). In return, sphingomyelinases (SMases) cleave sphingomyelin, leading to the release of phosphocholine and ceramide. Additionally, glucosylceramide synthase (GCS) and ceramide galactosyltransferase (UGT8) generate glucosylceramide and galactosylceramide, respectively, from ceramide. This process is also reversible. Abbreviations: GlcCDase, glucosylceramidase; GCDase, galactosylceramidase; GAL3ST1, galactosylceramide sulfotransferase. The pink coloring indicates bioactive sphingolipids, and the blue coloring indicates complex sphingolipids [47]
Paper: Sphingolipid Signaling and Complement Activation in Glioblastoma: A Promising Avenue for Therapeutic Intervention. Alhaji H. Janneh, et al. Biochem (Basel). 2024 Jun 10;4(2). PMC11185840, F2
Pathway figure: Sphingolipid metabolic pathway
